A KEGG ortholog group

Name of this ortholog: resuscitation-promoting factor RpfC
KEGG ortholog K21689
Symbol: rpfC

## Genes in model organisms
- Mycobacterium tuberculosis H37Rv: rpfC
